MNXR162553: R hydroxy acyl CoA thioesterase C60

Reaction: 3 hydroxyhexanoic acid + CoA = (R)-Hydroxyhexanoyl-CoA + H2O
Not balanced or not checked.

The same reaction in each source database:
- BiGG RHACOAE60 (R hydroxy acyl CoA thioesterase C60): Coenzyme A + H+ + 3 hydroxyhexanoic acid = H2O H2O + (R)-Hydroxyhexanoyl-CoA
